# HTR4
Organism: Homo sapiens
Identifier: Q13639
Protein name: 5-hydroxytryptamine receptor 4

Regulation collected from pathway and interaction resources:
1. TPH1 (Tryptophan 5-hydroxylase 1) activates HTR4 [CellTalkDB, Fantom5, HPMR, Wang, iTALK; PMID 32196115, 10953292]
2. SLC18A1+TPH1 complex acts on HTR4 [CellChatDB, CellPhoneDB; PMID 23328530]
3. SLC18A1+TPH2 complex acts on HTR4 [CellChatDB, CellPhoneDB; PMID 23328530]
4. SLC18A2+TPH1 complex acts on HTR4 [CellChatDB, CellPhoneDB; PMID 23328530]
5. SLC18A2+TPH2 complex acts on HTR4 [CellChatDB, CellPhoneDB; PMID 23328530]
6. SLC6A4+TPH1 complex acts on HTR4 [CellChatDB, CellPhoneDB; PMID 23328530]
7. SLC6A4+TPH2 complex acts on HTR4 [CellChatDB, CellPhoneDB; PMID 23328530]
8. Signalling regulators without a cited paper, each acts on HTR4: DDC [CellChatDB, CellPhoneDB]
9. 5202 acts on HTR4 [Guide2Pharma; PMID 10646498, 10683202, 10821780, 11030734, 11218067, 15351779, 15466450, 9349523, 9351641, 9603189]
10. Binding partners, no direction known: ADRB2 [HPRD, SPIKE; PMID 15896782]; HTR4 [HPRD, InnateDB, Lit-BM-17; PMID 15896782]

Intercellular roles and location: adhesion, cell adhesion, cell surface, extracellular, intracellular, plasma membrane, plasma membrane transmembrane, receptor, transmembrane